RIPK3: innate immunity interactions
Curated in InnateDB. Organism: Homo sapiens.

- Complex of 9 interactors (physical association). anti tag coimmunoprecipitation, epithelial cell, embryonic kidney cell line, PMID 21903422
- RIPK3 interacts with MLKL (physical association). anti tag coimmunoprecipitation, PMID 22265413; coimmunoprecipitation, fibroblast, connective tissue, PMID 23612963; anti tag coimmunoprecipitation, PMID 24316671
- RIPK3 interacts with ZBP1 (physical association). anti tag coimmunoprecipitation, kidney cell line, PMID 19590578
- RIPK3 interacts with Zbp1 (physical association). anti tag coimmunoprecipitation, kidney cell line, PMID 19590578